Organism: Homo sapiens
Source: MitoCarta3.0 (Rath et al. 2021, PMID:33174596)

Members (14):
- RNASEH1 (ribonuclease H1): (matrix)
- LIG3 (DNA ligase 3): (matrix)
- TOP3A (DNA topoisomerase III alpha): (matrix)
- POLG (DNA polymerase gamma, catalytic subunit): (matrix)
- DNA2: (matrix)
- TFAM (transcription factor A, mitochondrial): (matrix)
- POLG2 (DNA polymerase gamma 2, accessory subunit): (matrix)
- MGME1 (mitochondrial genome maintenance exonuclease 1): (matrix)
- TFB2M (transcription factor B2, mitochondrial): (matrix)
- SSBP1 (single stranded DNA binding protein 1): (matrix)
- TWNK: (matrix)
- POLRMT (RNA polymerase mitochondrial): (matrix)
- TOP1MT (DNA topoisomerase I mitochondrial): (matrix)
- EXOG (exo/endonuclease G): (inner membrane)

Mitochondrial pathway: mtDNA replication
Parent terms: is a mtDNA maintenance
